Swainston2016 - Reconstruction of human metabolic network (Recon 2.2) (BioModels MODEL1603150001): Heparan sulfate degradation
Organism: Homo sapiens
27 reactions and 6 genes.

1. heparan sulfate proteoglycan protease, lysosome (endosome) (HSPASEly)
   water + heparan sulfate proteoglycan => protein-linked serine residue (glycosaminoglycan attachment site) + heparan sulfate, free chain  (lysosome)
   Evidence: PMID 12782143, 8993162
   Note: Note that this reaction occurs in the endosome during endocytosis, but has been compartmentalized as lysosomal. NCD

2. N-acetylglucosamine-6-sulfatase, lysosomal (S6TASE1ly), EC 3.1.6.14
   water + heparan sulfate, free chain <=> proton + sulfate + heparan sulfate, degradation product 1  (lysosome)
   Genes: GNS [HGNC:4422]
   Evidence: PMID 3196333, 3689314, 3689315

3. heparan-N-sulfatase, lysosomal (HS1ly), EC 3.10.1.1
   water + heparan sulfate, degradation product 1 => proton + sulfate + heparan sulfate, degradation product 2  (lysosome)
   Genes: SGSH [HGNC:10818]
   Evidence: PMID 7493035, 8993162, 9405287

4. heparan-glucosaminide N-acetyltransferase, lysosomal (HSAT1ly), EC 2.3.1.78
   acetyl-CoA(4-) [cytoplasm] + heparan sulfate, degradation product 2 [lysosome] => coenzyme A(4-) [cytoplasm] + proton [lysosome] + heparan sulfate, degradation product 3 [lysosome]
   Evidence: PMID 15591281, 8993162
   Note: The proton is located in the lysosome since it comes from oxidation of the NH3+ group in glucosamine. This reaction assumes that the other proton liberated from glucosamine reduces coa in the cytosol. NCD

5. alpha-N-acetylglucosaminidase, lysosomal (GLCNACASE1ly), EC 3.2.1.50
   water + heparan sulfate, degradation product 3 => aldehydo-N-acetyl-D-glucosamine + heparan sulfate, degradation product 4  (lysosome)
   Genes: NAGLU [HGNC:7632]
   Evidence: PMID 1783617, 8776591, 8993162

6. alpha-L-iduronidase, lysosomal (IDOAASE1ly), EC 3.2.1.76
   water + heparan sulfate, degradation product 4 => heparan sulfate, degradation product 5 + aldehydo-L-iduronate  (lysosome)
   Genes: IDUA [HGNC:5391]
   Evidence: PMID 1946389, 2470345

7. N-acetylglucosamine-6-sulfatase, lysosomal (S6TASE2ly), EC 3.1.6.14
   water + heparan sulfate, degradation product 5 <=> proton + sulfate + heparan sulfate, degradation product 6  (lysosome)
   Genes: GNS [HGNC:4422]
   Evidence: PMID 3196333, 3689314, 3689315

8. heparan-N-sulfatase, lysosomal (HS2ly), EC 3.10.1.1
   water + heparan sulfate, degradation product 6 => proton + sulfate + heparan sulfate, degradation product 7  (lysosome)
   Genes: SGSH [HGNC:10818]
   Evidence: PMID 7493035, 8993162, 9405287

9. heparan-glucosaminide N-acetyltransferase, lysosomal (HSAT2ly), EC 2.3.1.78
   acetyl-CoA(4-) [cytoplasm] + heparan sulfate, degradation product 7 [lysosome] => coenzyme A(4-) [cytoplasm] + proton [lysosome] + heparan sulfate, degradation product 8 [lysosome]
   Evidence: PMID 15591281, 8993162
   Note: The proton is located in the lysosome since it comes from oxidation of the NH3+ group in glucosamine. This reaction assumes that the other proton liberated from glucosamine reduces coa in the cytosol. NCD

10. alpha-N-acetylglucosaminidase, lysosomal (GLCNACASE2ly), EC 3.2.1.50
   water + heparan sulfate, degradation product 8 => aldehydo-N-acetyl-D-glucosamine + heparan sulfate, degradation product 9  (lysosome)
   Genes: NAGLU [HGNC:7632]
   Evidence: PMID 1783617, 8776591, 8993162

11. beta-glucuronidase, lysosomal (GLCAASE1ly), EC 3.2.1.31
   water + heparan sulfate, degradation product 9 => D-glucuronate + heparan sulfate, degradation product 10  (lysosome)
   Genes: GUSB [HGNC:4696]
   Evidence: PMID 3468507, 3924735, 3987656

12. N-acetylglucosamine-3-sulfatase, lysosomal (S3TASE1ly), EC 3.1.6.15
   water + heparan sulfate, degradation product 10 <=> proton + sulfate + heparan sulfate, degradation product 11  (lysosome)
   Evidence: PMID 7396957, 8993162

13. N-acetylglucosamine-6-sulfatase, lysosomal (S6TASE3ly), EC 3.1.6.14
   water + heparan sulfate, degradation product 11 <=> proton + sulfate + heparan sulfate, degradation product 12  (lysosome)
   Genes: GNS [HGNC:4422]
   Evidence: PMID 3196333, 3689314, 3689315

14. heparan-N-sulfatase, lysosomal (HS3ly), EC 3.10.1.1
   water + heparan sulfate, degradation product 12 => proton + sulfate + heparan sulfate, degradation product 13  (lysosome)
   Genes: SGSH [HGNC:10818]
   Evidence: PMID 7493035, 8993162, 9405287

15. heparan-glucosaminide N-acetyltransferase, lysosomal (HSAT3ly), EC 2.3.1.78
   acetyl-CoA(4-) [cytoplasm] + heparan sulfate, degradation product 13 [lysosome] => coenzyme A(4-) [cytoplasm] + proton [lysosome] + heparan sulfate, degradation product 14 [lysosome]
   Evidence: PMID 15591281, 8993162
   Note: The proton is located in the lysosome since it comes from oxidation of the NH3+ group in glucosamine. This reaction assumes that the other proton liberated from glucosamine reduces coa in the cytosol. NCD

16. alpha-N-acetylglucosaminidase, lysosomal (GLCNACASE3ly), EC 3.2.1.50
   water + heparan sulfate, degradation product 14 => aldehydo-N-acetyl-D-glucosamine + heparan sulfate, degradation product 15  (lysosome)
   Genes: NAGLU [HGNC:7632]
   Evidence: PMID 1783617, 8776591, 8993162

17. iduronate-2-sulfatase, lysosomal (S2TASE1ly), EC 3.1.6.13
   water + heparan sulfate, degradation product 15 => proton + sulfate + heparan sulfate, degradation product 16  (lysosome)
   Genes: IDS [HGNC:5389]
   Evidence: PMID 2122463, 8244397, 8530090, 8993162

18. alpha-L-iduronidase, lysosomal (IDOAASE2ly), EC 3.2.1.76
   water + heparan sulfate, degradation product 16 => aldehydo-L-iduronate + heparan sulfate, degradation product 17  (lysosome)
   Genes: IDUA [HGNC:5391]
   Evidence: PMID 1946389, 2470345

19. N-acetylglucosamine-3-sulfatase, lysosomal (S3TASE2ly), EC 3.1.6.15
   water + heparan sulfate, degradation product 17 <=> proton + sulfate + heparan sulfate, degradation product 18  (lysosome)
   Evidence: PMID 7396957, 8993162

20. heparan-N-sulfatase, lysosomal (HS4ly), EC 3.10.1.1
   water + heparan sulfate, degradation product 18 => proton + sulfate + heparan sulfate, degradation product 19  (lysosome)
   Genes: SGSH [HGNC:10818]
   Evidence: PMID 7493035, 8993162, 9405287

21. heparan-glucosaminide N-acetyltransferase, lysosomal (HSAT4ly), EC 2.3.1.78
   acetyl-CoA(4-) [cytoplasm] + heparan sulfate, degradation product 19 [lysosome] => coenzyme A(4-) [cytoplasm] + proton [lysosome] + heparan sulfate, degradation product 20 [lysosome]
   Evidence: PMID 15591281, 8993162
   Note: The proton is located in the lysosome since it comes from oxidation of the NH3+ group in glucosamine. This reaction assumes that the other proton liberated from glucosamine reduces coa in the cytosol. NCD

22. alpha-N-acetylglucosaminidase, lysosomal (GLCNACASE4ly), EC 3.2.1.50
   water + heparan sulfate, degradation product 20 => aldehydo-N-acetyl-D-glucosamine + IdoA2S-beta-1,4-GlcNAc(3S)-alpha-1,4-GlcA-beta-1,3-Gal-beta-1,3-Gal-beta-1,4-Xylose  (lysosome)
   Genes: NAGLU [HGNC:7632]
   Evidence: PMID 1783617, 8776591, 8993162

23. iduronate-2-sulfatase, lysosomal (S2TASE2ly), EC 3.1.6.13
   water + IdoA2S-beta-1,4-GlcNAc(3S)-alpha-1,4-GlcA-beta-1,3-Gal-beta-1,3-Gal-beta-1,4-Xylose => proton + sulfate + IdoA-beta-1,4-GlcNAc(3S)-alpha-1,4-GlcA-beta-1,3-Gal-beta-1,3-Gal-beta-1,4-Xylose  (lysosome)
   Genes: IDS [HGNC:5389]
   Evidence: PMID 2122463, 8244397, 8530090, 8993162

24. alpha-L-iduronidase, lysosomal (IDOAASE3ly), EC 3.2.1.76
   water + IdoA-beta-1,4-GlcNAc(3S)-alpha-1,4-GlcA-beta-1,3-Gal-beta-1,3-Gal-beta-1,4-Xylose => aldehydo-L-iduronate + GlcNAc(3S)-alpha-1,4-GlcA-beta-1,3-Gal-beta-1,3-Gal-beta-1,4-Xylose  (lysosome)
   Genes: IDUA [HGNC:5391]
   Evidence: PMID 1946389, 2470345

25. N-acetylglucosamine-3-sulfatase, lysosomal (S3TASE3ly), EC 3.1.6.15
   water + GlcNAc(3S)-alpha-1,4-GlcA-beta-1,3-Gal-beta-1,3-Gal-beta-1,4-Xylose <=> proton + sulfate + GlcNAc-GlcA-(Gal)2-Xyl  (lysosome)
   Evidence: PMID 7396957, 8993162

26. alpha-N-acetylglucosaminidase, lysosomal (GLCNACASE5ly), EC 3.2.1.50
   water + GlcNAc-GlcA-(Gal)2-Xyl => aldehydo-N-acetyl-D-glucosamine + GlcA-beta-1,3-Gal-beta-1,3-Gal-beta-1,4-Xylose  (lysosome)
   Genes: NAGLU [HGNC:7632]
   Evidence: PMID 1783617, 8776591, 8993162

27. degradation of proteoglycan linkage region, lysosomal (LINKDEG1ly)
   3 water + GlcA-beta-1,3-Gal-beta-1,3-Gal-beta-1,4-Xylose => 2 D-galactose + D-glucuronate + aldehydo-D-xylose  (lysosome)
   Evidence: PMID 8993162

Genes: GUSB, NAGLU, SGSH, IDUA, IDS, GNS